mepanipyrim
Rattus norvegicus, Comparative Toxicogenomics Database, MeSH C104083

Mepanipyrim results in increased activity of protein:
- Esr1 (PMID 33352482)

Interactions in context:
- mepanipyrim inhibits the reaction [SLC5A5 protein results in increased uptake of Iodides] (PMID 32065294)

Effects on cell and tissue processes:
- mepanipyrim inhibits the reaction [[SLC5A5 protein results in increased positive regulation of iodide transport] which results in increased uptake of Iodides], in Thyroid Gland, Thyroid Epithelial Cells, Cell Line (PMID 32065294)
